PARVB-ARHGEF6 complex

Organism: Homo sapiens

Subunits:
Rho guanine nucleotide exchange factor 6 (ARHGEF6, UniProt Q15052). Acts as a RAC1 guanine nucleotide exchange factor (GEF)
Beta-parvin (PARVB, UniProt Q9HBI1). Adapter protein that plays a role in integrin signaling via ILK and in activation of the GTPases CDC42 and RAC1 by guanine exchange factors, such as ARHGEF6. Is involved in the reorganization of the actin cytoskeleton and formation of lamellipodia. Plays a role in cell adhesion, cell spreading, establishment or maintenance of cell polarity, and cell migration.